# Curling Ulcer
Organism: Homo sapiens
Source: DisGeNet, disease

Members (6):
- ABO, NOS2, PLA2G4A, PSCA, PTGS2, TGFB1